KYNU deficiency
KEGG variant 8942v1, Homo sapiens
Type: Loss of function
Gene: KYNU  kynureninase isoform a

## Variations
* mutations; OmimVar: 605197

## Networks
* Lysine degradation (nt06036)

## Diseases
* Hydroxykynureninuria (H01583)
* Vertebral, cardiac, renal, and limb defects syndrome (H02087)

## References
* Shi H et al. NAD Deficiency, Congenital Malformations, and Niacin Supplementation. N Engl J Med 377:544-552 (2017) doi:10.1056/NEJMoa1616361
